trpv6 (ZFIN:ZDB-GENE-040624-12)
Organism: Danio rerio
Type: Gene Ontology causal activity model

Annotated activities:
- trpv6 has calcium channel activity [direct assay: PMID 21670068]
- trpv6 acts causally upstream of or within calcium ion import [mutant phenotype: PMID 19073903]
- trpv6 acts causally upstream of or within positive regulation of DNA-templated transcription [genetic interaction: PMID 19073903]
- trpv6 acts causally upstream of or within calcium ion homeostasis [mutant phenotype: PMID 21670068]
- trpv6 acts causally upstream of or within hypotonic salinity response [direct assay: PMID 17299134]
- trpv6 acts causally upstream of or within response to calcium ion [direct assay: PMID 15947067]
Other statements:
- trpv6 (located in membrane) [sequence similarity: PMID 15947067]